Relations between molecules in a Saccharomyces cerevisiae pathway from KEGG (part 2 of 5).
These relations were computed from reaction records, so a cited paper may support only one of the underlying steps.

- O-phospho-L-serine is used to produce L-serine.
- dolichyl beta-D-glucosyl phosphate is used to produce dolichyl phosphate [PMID 9597543, 10359825, 10694380, 12913004, 15235028, 16007612 and 1 more]; Glucose, UDP-D-glucose, UDPglucose; glycan G00008 [PMID 9597543]; glycan G10599 [PMID 15235028, 16007612].
- GDP-alpha-D-mannose is used to produce D-Mannose 1-phosphate, GDP, N-\{alpha-Man-(1->3)-[alpha-Man-(1->2)-alpha-Man-(1->6)]-alpha-Man-(1->6)-[alpha-Man-(1->6)-[alpha-Man-(1->2)-alpha-Man-(1->2)]-alpha-Man-(1->3)]-beta-Man-(1->4)-beta-GlcnAc-(1->4)-beta-GlcNAc\}-L-Asn residue, alpha-D-mannosyl-beta-D-mannosyldiacetylchitobiosyldiphosphodolichol, gl:G00006; beta-D-mannosyldiacetylchitobiosyldiphosphodolichol [PMID 10704531, 14709599, 14973778, 14973782]; gl:G00006 [PMID 11278778]; alpha-D-Man-(1->3)-[alpha-D-Man-(1->6)]-beta-D-Man-(1->4)-beta-D-GlcNAc-(1->4)-2-alpha-D-GlcNAc(PP-Dol) [PMID 16878994, 19282279].
- D-fructose is used to produce D-glucitol, beta-D-fructofuranose 6-phosphate.
- 4-phospho-L-aspartic acid is used to produce ATP, L-aspartic acid.
- orotidine 5'-phosphate is used to produce uridine 5'-monophosphate [PMID 6893554, 8631878, 9042911, 18184586].
- Each of arachidonic acid, alpha-linolenic acid is used to produce 1,2-diacyl-sn-glycero-3-phosphocholine(1+), Lecithin.
- N-carbamoyl-L-aspartic acid is used to produce (S)-dihydroorotic acid [PMID 8619816].
- D-Glucosamine phosphate is used to produce L-glutamine, Neuberg ester, ammonia.
- (R)-5-diphosphomevalonic acid is used to produce isopentenyl diphosphate [PMID 8626466].
- (R)-4'-phosphopantothenic acid is used to produce (R)-pantothenic acid, ATP, CMP; N-[(R)-4-phosphopantothenoyl]-L-cysteine, adenosine 5'-monophosphate [PMID 11923312, 12906824].
- 5-amino-6-(D-ribitylamino)uracil is used to produce 6,7-dimethyl-8-(1-D-ribityl)lumazine.
- Each of nicotinic acid, quinolinic acid is used to produce nicotinic acid D-ribonucleotide.
- Neuberg ester is used to produce D-Glucosamine phosphate [PMID 1460020, 10198162, 21310273]; D-erythrose 4-phosphate, D-xylulose 5-phosphate, L-glutamic acid, beta-D-fructofuranose 1,6-bisphosphate; keto-D-fructose 1,6-bisphosphate [PMID 2960695, 6444721, 6451249, 7825568, 8117307].
- biotin is used to produce biotinyl-5'-AMP.
- phosphatidyl-N-methylethanolamine is used to produce S-adenosyl-L-methionine, phosphatidylethanolamine.
- Thioredoxin is used to produce L-cysteine, L-homocysteine, acetic acid, adenosine 3',5'-bismonophosphate, dADP, dCDP, dGDP, sulfurous acid, thioredoxin disulfide.
- Each of L-histidine, L-histidinol phosphate is used to produce L-histidinol.
- sn-glycerol 3-phosphate is used to produce 1-(3-sn-phosphatidyl)-sn-glycerol 3-phosphate, 1-acyl-sn-glycerol 3-phosphate, ATP, CMP, coenzyme A, glycerol.
- ferricytochrome c is used to produce acetaldehyde, ammonia, ferrocytochrome c, glyoxylic acid, pyruvic acid.
- GTP is used to produce ATP [PMID 1851158, 9488696, 10799505, 11277919, 12972261, 13211603 and 1 more]; C01304, formamidopyrimidine nucleoside triphosphate; formic acid [PMID 7663943, 8068008].
- C04807 is used to produce ATP, C01300, Dihydropteroate.
- (4-hydroxyphenyl)pyruvic acid is used to produce L-tyrosine, Prephenate, pyruvic acid.
- ethanolamine is used to produce L-serine, phosphatidylethanolamine; O-phosphoethanolamine [PMID 11044454, 19915674].
- 3-phospho-D-glyceroyl dihydrogen phosphate is used to produce D-glyceraldehyde 3-phosphate [PMID 183598, 3170585, 7144574, 10714828].
- D-glucaric acid is used to produce D-glucurono-6,3-lactone.
- L-glutamic acid is used to produce 2-oxoglutaric acid, 5'-xanthylic acid, ATP, C03912, C05947, Glu-tRNA(Gln), Glu-tRNA(Glu), L-cysteine, L-gamma-glutamyl phosphate, L-gamma-glutamyl-L-cysteine, L-glutamine, L-kynurenine, L-methionine, L-ornithine, L-saccharopine, L-tryptophan, N-(N-formylglycyl)-5-O-phosphono-beta-D-ribofuranosylamine, N-Acetyl-L-glutamate, Neuberg ester, UTP, adenosine 5'-monophosphate, ammonia, beta-alanine, chorismic acid, coenzyme A, deamido-NAD(+), dihydrofolic acid, gamma-aminobutyric acid, glutathione, glycine, hydrogencarbonate.
- dihydroxyacetone is used to produce dihydroxyacetone phosphate.
- adenosine 5'-monophosphate is used to produce  5-Adenylyl-2-aminoadipate, (R)-4'-phosphopantothenic acid, 3'-dephospho-CoA, 5'-adenylyl sulfate, 5'-xanthylic acid, ATP, Apo-[carboxylase], C01300, Holo-Lys2, L-aspartic acid, L-citrulline, L-cysteine, L-glutamic acid, L-glutamine, acetic acid, adenosine, alpha-D-glucose, ammonia, apoprotein, beta-D-fructofuranose 6-phosphate, biotinyl-5'-AMP, coenzyme A, deamido-NAD(+), hexadecanoic acid, lipoyl-AMP, pyruvic acid, tRNA(Glu).
- phosphatidylethanolamine is used to produce 6-[6-(2-aminoethylphosphoryl)-alpha-mannosyl-(1->6)-2-(2-aminoethylphosphoryl)-alpha-mannosyl-(1->6)-alpha-2-(2-aminoethylphosphoryl)mannosyl-(1->4)-alpha-glucosaminyl]-O-acyl-1-phosphatidyl-1D-myo-inositol, CDP-ethanolamine, Phosphatidylserine, diglyceride, ethanolamine, phosphatidic acid, phosphatidyl-N-methylethanolamine; S-adenosyl-L-homocysteine [PMID 3057511, 10100195, 11420179]; 1,2-diacyl-sn-glycerol [PMID 10069808, 10574991, 11159918].
- ITP is used to produce CMP, phosphoenolpyruvic acid, succinyl-CoA, uridine 5'-monophosphate; IDP [PMID 8995405, 9364474, 10510450, 11929769, 12694193, 12888562].
- prenyl diphosphate is used to produce isopentenyl diphosphate, tRNA containing 6-isopentenyladenosine.
- beta-D-fructofuranose 6-phosphate is used to produce ATP, D-Mannose 6-phosphate, D-erythrose 4-phosphate, D-fructose, D-glyceraldehyde 3-phosphate, D-xylulose 5-phosphate, adenosine 5'-monophosphate, beta-D-fructofuranose 1,6-bisphosphate, keto-D-fructose 1,6-bisphosphate, sedoheptulose 7-phosphate.
- dolichol is used to produce CDP, dolichyl phosphate [PMID 12213788, 17273964].
- dihydroxyacetone phosphate is used to produce ATP, D-Fructose 1-phosphate, beta-D-fructofuranose 1,6-bisphosphate, dihydroxyacetone, keto-D-fructose 1,6-bisphosphate, sedoheptulose 1,7-bisphosphate.
- 1,2-diacyl-sn-glycero-3-phosphocholine(1+) is used to produce choline, phosphatidic acid [PMID 8530346, 9582313, 9973503, 10224668, 15294978, 16497229]; 1,2-diacyl-sn-glycerol, 2-acyl-sn-glycero-3-phosphocholine(1+), CDP-choline, alpha-linolenic acid, arachidonic acid; 1-O-acyl-sn-glycero-3-phosphocholine(1+) [PMID 14551214, 17082194, 19416660].
- Each of shikimic acid, pyrroloquinoline quinone is used to produce 3-Dehydroshikimate, pyrroloquinoline quinol.
- ammonia is used to produce (-)-ureidoglycolic acid, (6S)-5,6,7,8-tetrahydrofolic acid, 2'-deoxyadenosine, 2,5-diamino-6-(5-phosphono)ribitylamino-4(3H)-pyrimidinone, CTP, D-Glucosamine phosphate, L-alanine, L-asparagine, L-cystathionine, L-glutamic acid, L-glutamine, L-isoleucine, L-leucine, L-methionine, L-phenylalanine, L-threonine, L-tryptophan, L-tyrosine, L-valine, O-succinyl-L-homoserine, S(8)-aminomethyldihydrolipoylprotein, adenosine, adenosine 5'-monophosphate, anthranilic acid, creatinine, cytidine, ferricytochrome c, glycine, guanosine 5'-monophosphate, porphobilinogen, pyruvic acid, urea-1-carboxylic acid.
- hydrogen sulfide is used to produce L-cysteine, L-homocysteine, acetic acid, hydrogen donor, reduced ferredoxin, succinic acid, sulfurous acid.
- O-succinyl-L-homoserine is used to produce 2-oxobutanoic acid, L-homocysteine, ammonia, succinic acid.
- Each of  Nonaprenyl-4-hydroxybenzoate, C05848 is used to produce 4-hydroxybenzoic acid, all-trans-decaprenyl diphosphate, all-trans-polyprenyl diphosphate.
- dADP is used to produce Thioredoxin, cytidine, pyruvic acid, uridine; dATP [PMID 1851158, 9488696, 10799505, 11277919, 12972261, 13211603 and 1 more].
- dihydrolipoylprotein is used to produce (6S)-5,6,7,8-tetrahydrofolic acid, S(8)-aminomethyldihydrolipoylprotein.
- urea is used to produce L-arginine, allantoic acid, urea-1-carboxylic acid.
- Each of 3-mercaptopyruvic acid, glutamic acid is used to produce 2-oxoglutaric acid, L-cysteine.
- cis-2-chloro-4-carboxymethylenebut-2-en-1,4-olide is used to produce 2-chloro(maleyl)acetic acid.
- dolichyl phosphate is used to produce CTP, alpha-Man-(1->2)-alpha-Man-(1->2)-alpha-Man-(1->3)-[alpha-Man-(1->2)-alpha-Man-(1->3)-[alpha-Man-(1->2)-alpha-Man-(1->6)]-alpha-Man-(1->6)]-beta-Man-(1->4)-beta-GlcNAc-(1->4)-alpha-GlcNAc(PP-Dol), alpha-Man-(1->2)-alpha-Man-(1->2)-alpha-Man-(1->3)-[alpha-Man-(1->2)-alpha-Man-(1->3)-alpha-Man-(1->6)]-beta-Man-(1->4)-beta-GlcNAc-(1->4)-alpha-GlcNAc(PP-Dol), alpha-Man-(1->2)-alpha-Man-(1->2)-alpha-Man-(1->3)-[alpha-Man-(1->6)-[alpha-Man-(1->2)-alpha-Man-(1->3)]-alpha-Man-(1->6)]-beta-Man-(1->4)-beta-GlcNAc-(1->4)-alpha-GlcNAc(PP-Dol), dolichol, dolichyl D-mannosyl phosphate, gl:G00006, glycan G10599; UDP, dolichyl beta-D-glucosyl phosphate [PMID 10359825]; N-acetyl-D-glucosaminyldiphosphodolichol, uridine 5'-monophosphate [PMID 9451016, 12872255, 22742743].
- guanine is used to produce 2'-deoxyguanosine, guanosine [PMID 2104852, 3029074, 6771276]; guanosine 5'-monophosphate.
- ethanol is used to produce acetaldehyde [PMID 9982, 270680, 427099, 1755855, 1985938, 4504607 and 5 more]; Reduced cytochrome cL, ferrocytochrome c.
- FAD is used to produce (E)-hexadec-2-enoyl-CoA, C04281, but-2-enoyl-CoA, fumaric acid, trans-2-Enoyl-OPC4-CoA, trans-2-Enoyl-OPC6-CoA, trans-2-Enoyl-OPC8-CoA, trans-dec-2-enoyl-CoA, trans-dodec-2-enoyl-CoA, trans-hex-2-enoyl-CoA, trans-oct-2-enoyl-CoA, trans-tetradec-2-enoyl-CoA.
- hydrogen peroxide is used to produce (5-hydroxyindol-3-yl)acetaldehyde, L-isoleucine, L-methionine, L-phenylalanine, L-tryptophan, L-tyrosine, formaldehyde, glycine, methanol, protoporphyrinogen, pyridoxine.
- L-histidinol is used to produce L-histidine.
- UDP-N-acetyl-alpha-D-glucosamine is used to produce 6-(N-acetyl-alpha-D-glucosaminyl)-1-phosphatidyl-1D-myo-inositol, N,N'-diacetylchitobiosyldiphosphodolichol; N-acetyl-D-glucosaminyldiphosphodolichol, uridine 5'-monophosphate [PMID 9451016, 12872255, 22742743]; UDP [PMID 16100110].
- succinic semialdehyde is used to produce succinic acid [PMID 19300440].
- dATP is used to produce ATP, dADP [PMID 1851158, 9488696, 10799505, 11277919, 12972261, 13211603 and 1 more]; CMP, phosphoenolpyruvic acid, uridine 5'-monophosphate.
- O-acetyl-L-homoserine is used to produce L-cystathionine, L-homocysteine, acetic acid, sulfurous acid, thioredoxin disulfide.
- 1-alkyl-2-acetyl-sn-glycerol is used to produce 2-acetyl-1-alkyl-sn-glycero-3-phosphocholine, CMP.
- alpha-D-ribose 1-phosphate is used to produce adenosine, guanosine, inosine, xanthosine.
- dCTP is used to produce CMP, uridine 5'-monophosphate; dCDP [PMID 1851158, 9488696, 10799505, 11277919, 12972261, 13211603 and 1 more].
- D-xylulose 5-phosphate is used to produce ATP, D-glyceraldehyde 3-phosphate, D-xylulose, Neuberg ester, beta-D-fructofuranose 6-phosphate, sedoheptulose 7-phosphate.
- adenosine is used to produce adenosine 5'-monophosphate [PMID 227870, 2999129, 6281270, 9843365]; D-Ribose, adenine, alpha-D-ribose 1-phosphate, ammonia; inosine [PMID 3182793].
- phosphatidic acid is used to produce 1,2-diacyl-sn-glycero-3-phosphocholine(1+), Lecithin, phosphatidylethanolamine; CDP-diacylglycerol [PMID 3718705, 8380172, 9407135].
- 3-Oxodecanoyl-[acp] is used to produce carboxyacetyl-[acyl-carrier protein], octanoyl-[acyl-carrier protein].
- 3-sulfino-L-alanine is used to produce hypotaurine.
- L-citrulline is used to produce (N(omega)-L-arginino)succinic acid, L-ornithine, adenosine 5'-monophosphate, carbamoyl phosphate.
- N-methylhydantoin is used to produce creatinine.
- 3-Oxododecanoyl-[acp] is used to produce (R)-3-Hydroxydodecanoyl-[acp], carboxyacetyl-[acyl-carrier protein], decanoyl-[acyl-carrier protein].
- Each of ubiquinones, ubiquinone-8 is used to produce 2-Polyprenyl-3-methyl-5-hydroxy-6-methoxy-1,4-benzoquinone, 5-hydroxy-6-methoxy-3-methyl-2-octaprenyl-1,4-benzoquinone, S-adenosyl-L-methionine.
- 3-oxopalmitoyl-[acyl-carrier protein] is used to produce carboxyacetyl-[acyl-carrier protein], myristoyl-[acyl-carrier protein].
- sphingosine is used to produce sphingosine 1-phosphate [PMID 10751414, 10802064, 10947957].
- pyridoxamine is used to produce pyridoxamine 5'-phosphate [PMID 10987144, 15249053].
- indole-3-acetic acid is used to produce indol-3-ylacetaldehyde.
- L-valine is used to produce 3-methyl-2-oxobutanoic acid, L-alanine, ammonia.
- 3-Oxohexanoyl-[acp] is used to produce (R)-3-Hydroxyhexanoyl-[acp], Butyryl-[acp], carboxyacetyl-[acyl-carrier protein].
- phenylacetaldehyde is used to produce keto-phenylpyruvic acid, phenylacetic acid.
- CDP-choline is used to produce 1,2-diacyl-sn-glycero-3-phosphocholine(1+), CMP [PMID 10191259, 10893425, 12216837, 12221122]; 2-acetyl-1-alkyl-sn-glycero-3-phosphocholine, CTP, Lecithin, Phosphocholine.
- 3-Oxooctanoyl-[acp] is used to produce Hexanoyl-[acp], carboxyacetyl-[acyl-carrier protein].
- L-arginine is used to produce (N(omega)-L-arginino)succinic acid, L-ornithine, urea.
- dGTP is used to produce ATP, dGDP [PMID 1851158, 9488696, 10799505, 11277919, 12972261, 13211603 and 1 more]; CMP, uridine 5'-monophosphate.
- 1,4-benzoquinone is used to produce C03912, fumaric acid, hydroquinone, orotic acid.
- lanosterol is used to produce (S)-2,3-epoxysqualene; 4,4-dimethyl-5alpha-cholesta-8,14,24-trien-3beta-ol, formic acid [PMID 2007571, 3771545, 8619637, 11969204, 20149798].
- 3-methyl-2-oxobutanoic acid is used to produce (6S)-5,6,7,8-tetrahydrofolic acid, 2-Dehydropantoate, C04272, L-valine, pyruvic acid.
- N(2)-acetyl-L-ornithine is used to produce L-ornithine, N-Acetyl-L-glutamate, acetic acid.
- 3-Oxotetradecanoyl-[acp] is used to produce 5-(N,N-hexamethylene)amiloride, carboxyacetyl-[acyl-carrier protein].
- sphinganine is used to produce N-acylsphinganine, coenzyme A, phytosphingosine.
- isopentenyl diphosphate is used to produce (R)-5-diphosphomevalonic acid, 2-trans,6-trans,10-trans-geranylgeranyl diphosphate, ATP; prenyl diphosphate [PMID 8806705].
- 1D-myo-inositol 1,4,5-trisphosphate is used to produce 1D-myo-inositol 1,4-bisphosphate [PMID 1718960, 7721860, 7761412, 8006039, 9430698, 10593988 and 1 more].
- Each of spermidine, 5'-S-methyl-5'-thioadenosine is used to produce S-adenosylmethioninamine, putrescine.
- Each of 4-amino-2-methyl-5-diphosphooxymethylpyrimidine, 4-methyl-5-(2-phosphonooxyethyl)thiazole is used to produce thiamine(1+) monophosphate.
- L-methionine is used to produce 4-methylthio-2-oxobutanoic acid, 5-methyltetrahydrofolic acid, 5-methyltetrahydropteroyltri-L-glutamic acid, L-glutamic acid, L-homocysteine, S-adenosyl-L-methionine, ammonia, coproporphyrinogen III, glycine betaine, hydrogen peroxide.
- preuroporphyrinogen is used to produce uroporphyrinogen III [PMID 3805019, 7592565]; porphobilinogen.
- Prephenate is used to produce (4-hydroxyphenyl)pyruvic acid.
- hypotaurine is used to produce 3-sulfino-L-alanine.
- S-adenosyl-L-homocysteine is used to produce 2-Polyprenyl-3-methyl-5-hydroxy-6-methoxy-1,4-benzoquinone, 2-Polyprenyl-6-methoxy-1,4-benzoquinone, 2-hexaprenyl-6-methoxy-1,4-benzoquinone, 3,4-dihydroxy-5-polyprenylbenzoate, 3-hexaprenyl-4,5-dihydroxybenzoic acid, 5-hydroxy-6-methoxy-3-methyl-2-octaprenyl-1,4-benzoquinone, L-homocysteine, S-adenosyl-L-methionine, phosphatidylethanolamine, uroporphyrinogen III, zymosterol.
- uridine 5'-monophosphate is used to produce ATP, ITP, UDP-N-acetyl-alpha-D-glucosamine, UTP, dATP, dCTP, dGTP, dTTP, dUTP, dolichyl phosphate, orotidine 5'-phosphate, uridine.
- uridine is used to produce IDP, UDP, cytidine, dADP, dCDP, dGDP, dTDP, dUDP; uridine 5'-monophosphate [PMID 195585, 11306702, 12199906, 14609716, 15130468].
- Each of adenine, D-Ribose is used to produce adenosine.
- pyridoxine is used to produce Pyridoxal, hydrogen peroxide; pyridoxine 5'-phosphate [PMID 10987144, 15249053].
- 2-acyl-sn-glycero-3-phosphocholine(1+) is used to produce 1,2-diacyl-sn-glycero-3-phosphocholine(1+) [PMID 16243729, 16704971, 16864775, 17182612, 18195019, 18458083 and 1 more]; Lecithin.
- CDP-ethanolamine is used to produce CMP, phosphatidylethanolamine [PMID 10191259, 10893425, 12216837, 12221122, 17132865]; 1-(alk-1-enyl)-2-acyl-sn-glycero-3-phosphoethanolamine, 1-alkyl-2-acyl-sn-glycero-3-phosphoethanolamine.
- creatinine is used to produce N-methylhydantoin, ammonia.
- orotic acid is used to produce (S)-dihydroorotic acid, 1,4-benzoquinone, fumaric acid.
- 1-phosphatidyl-1D-myo-inositol is used to produce 6-(N-acetyl-alpha-D-glucosaminyl)-1-phosphatidyl-1D-myo-inositol, UDP; 1-phosphatidyl-1D-myo-inositol 3-phosphate [PMID 7628435, 8999962, 10766823, 10805725, 17651088, 20473789 and 2 more]; 1-phosphatidyl-1D-myo-inositol 4-phosphate [PMID 9148941, 9405935, 10101268, 10559940, 11279162, 11923287 and 1 more].
- guanosine is used to produce guanine [PMID 2104852, 3029074, 6771276]; alpha-D-ribose 1-phosphate.
- ADP is used to produce ATP [PMID 18469, 40615, 177353, 211388, 211390, 1278465 and 34 more]; guanosine 5'-monophosphate [PMID 177353, 211390, 6248551, 8663313, 10400613, 11041857 and 2 more].
- 1D-myo-inositol 1,3,4,5-tetrakisphosphate is used to produce 1D-myo-inositol 1,3,4-trisphosphate [PMID 1718960, 7721860, 7761412, 8723348, 8769125, 9430698 and 5 more].
- L-tryptophan is used to produce 3-(indol-3-yl)pyruvic acid, Indoleglycerol phosphate, L-glutamic acid, L-serine, ammonia, hydrogen peroxide.
- Each of 3-hexaprenyl-4-hydroxy-5-methoxybenzoic acid, 3-Polyprenyl-4-hydroxy-5-methoxybenzoate is used to produce 3,4-dihydroxy-5-polyprenylbenzoate, 3-hexaprenyl-4,5-dihydroxybenzoic acid, S-adenosyl-L-methionine.
- formaldehyde is used to produce Cytochrome cL, hydrogen peroxide, methanol.
- tRNA containing 6-isopentenyladenosine is used to produce prenyl diphosphate, transfer RNA.
- glutathione is used to produce ATP, L-gamma-glutamyl-L-cysteine, L-glutamic acid, glycine; L-cysteinylglycine [PMID 9080, 19463, 2573352, 8813074, 17924658, 18357469 and 4 more].
- L-threonine is used to produce 2-oxobutanoic acid, ammonia.
- Phosphopantetheine is used to produce 3'-dephospho-CoA [PMID 11994049, 14514684]; N-[(R)-4-phosphopantothenoyl]-L-cysteine.
- nucleoside diphosphate is used to produce nucleoside triphosphate [PMID 11277919]; pyruvic acid.
- gamma-aminobutyric acid is used to produce L-glutamic acid.
- N-acetyl-L-gamma-glutamyl phosphate is used to produce ATP, N-Acetyl-L-glutamate.
- S(8)-aminomethyldihydrolipoylprotein is used to produce (6R)-5,10-methylenetetrahydrofolic acid, ammonia, dihydrolipoylprotein.
- glyoxylic acid is used to produce (-)-ureidoglycolic acid, 2-oxoglutaric acid, 3-hydroxypyruvic acid, ferricytochrome c, glycine; pyruvic acid [PMID 1703535, 2158891, 2363689, 3416563, 12899834, 15802217 and 1 more].
- 4-amino-5-hydroxymethyl-2-methylpyrimidine is used to produce 4-amino-2-methyl-5-phosphooxymethylpyrimidine.
- keto-D-fructose 1,6-bisphosphate is used to produce D-glyceraldehyde 3-phosphate, dihydroxyacetone phosphate.
- L-saccharopine is used to produce 2-oxoglutaric acid, L-glutamic acid, L-lysine; L-allysine [PMID 6434529, 10775527].
- ferrocytochrome c is used to produce (S)-lactic acid, ethanol, ferricytochrome c, glycine.
- ergosterol is used to produce ergosta-5,7,22,24(28)-tetraen-3beta-ol.
- Each of 6-O-phosphono-D-glucono-1,5-lactone, D-gluconic acid is used to produce 6-phospho-D-gluconic acid.
- L-kynurenine is used to produce L-glutamic acid; 3-hydroxy-L-kynurenine [PMID 10672018]; 4-(2-aminophenyl)-2,4-dioxobutanoic acid [PMID 7883047, 8294935, 13069505, 15364907, 18056995, 19338303].
- beta-alanine is used to produce (R)-pantothenic acid, 3-Oxopropanoate, L-alanine, L-glutamic acid, adenosine 5'-monophosphate.
- 1-acyl-sn-glycerol 3-phosphate is used to produce acyl-CoA, sn-glycerol 3-phosphate.
- L-alanine is used to produce 3-hydroxy-L-kynurenine, L-aspartic acid, L-serine, L-tyrosine, L-valine, ammonia, beta-alanine, glycine, pyruvic acid.
- leukotriene C4 is used to produce 5-L-glutamyl amino acid; leukotriene D4 [PMID 6122208, 21447318].
- 7,8-dihydroneopterin is used to produce 7,8-dihydroneopterin 3'-triphosphate, C01300, glycolaldehyde.
- dTMP is used to produce (6R)-5,10-methylenetetrahydrofolic acid, dUMP; dTDP [PMID 18469].
- riboflavin is used to produce 6,7-dimethyl-8-(1-D-ribityl)lumazine, CDP; FMN [PMID 12623014].
- (S)-dihydroorotic acid is used to produce N-carbamoyl-L-aspartic acid, hydroquinone, succinic acid; orotic acid [PMID 165196, 6105839, 9693067, 10889450, 13115431].
- fecosterol is used to produce S-adenosyl-L-methionine, zymosterol.
- 6-(alpha-D-glucosaminyl)-1-phosphatidyl-1D-myo-inositol is used to produce coenzyme A.
- L-aspartic acid is used to produce (N(omega)-L-arginino)succinic acid, 4-phospho-L-aspartic acid, L-alanine, L-asparagine, L-glutamic acid, SAICAR, adenosine 5'-monophosphate, beta-alanine, oxaloacetic acid.
- glycolaldehyde is used to produce 7,8-dihydroneopterin.
- C01300 is used to produce 7,8-dihydroneopterin, C04807, Dihydropteroate, adenosine 5'-monophosphate.
- acetyl-[acyl-carrier protein] is used to produce acetoacetyl-[acp], holo-[acyl-carrier protein].
- 5-O-phosphono-alpha-D-ribofuranosyl diphosphate is used to produce nicotinic acid D-ribonucleotide [PMID 9473669]; guanosine 5'-monophosphate.
- L-serine is used to produce 3-dehydrosphinganine, 3-hydroxypyruvic acid, D-glyceraldehyde 3-phosphate, L-alanine, L-cystathionine, L-tryptophan, O-phospho-L-serine, Phosphatidylserine, coenzyme A, ethanolamine, glycine.
- D-xylulose is used to produce D-xylulose 5-phosphate, xylitol.
- putrescine is used to produce L-ornithine; 5'-S-methyl-5'-thioadenosine, spermidine [PMID 2069720].
- xylitol is used to produce D-xylulose [PMID 2691249, 3365415, 8487505, 12962626].
- 2'-deoxyguanosine is used to produce 2-Deoxy-D-ribose 1-phosphate, guanine [PMID 2104852, 3029074, 6771276].
- L-isoleucine is used to produce C00671, ammonia, hydrogen peroxide.
- L-asparagine is used to produce ATP, L-aspartic acid, ammonia.
- 1-alkylglycerone 3-phosphate is used to produce 1-alkyl-sn-glycerol 3-phosphate.
- IMP is used to produce 5'-xanthylic acid [PMID 7903306].
- L-proline is used to produce C03912, hydroquinone.
- L-glutamic 5-semialdehyde is used to produce 2-oxoglutaric acid, L-ornithine [PMID 1737786].
- CDP is used to produce dCDP, dolichol, riboflavin, thioredoxin disulfide; CTP [PMID 1851158, 9488696, 10799505, 11277919, 12972261, 13211603 and 1 more].
- 2'-deoxyadenosine is used to produce ammonia; 2'-deoxyinosine [PMID 3182793].
- myo-inositol is used to produce 1-phosphatidyl-1D-myo-inositol, CMP [PMID 9407135].
- 2-isopropylmaleic acid is used to produce 3-Isopropylmalate, alpha-Isopropylmalate.
- 1-phosphatidyl-1D-myo-inositol 3-phosphate is used to produce 1-phosphatidyl-1D-myo-inositol [PMID 10224048, 11302699, 11676921, 11733541, 12118066, 12646134 and 11 more].
- L-phenylalanine is used to produce ammonia, hydrogen peroxide, keto-phenylpyruvic acid.
- Maltose is used to produce alpha-D-glucose [PMID 3897250, 12547908].
- Pyridoxal is used to produce pyridoxine; pyridoxal 5'-phosphate [PMID 10987144, 15249053].
- 5'-deoxyadenosine is used to produce S-adenosyl-L-methionine, coproporphyrinogen III.
- nucleoside triphosphate is used to produce nucleoside diphosphate [PMID 8955160, 9675246, 10470077, 10681547, 10866813, 11927941 and 8 more]; phosphoenolpyruvic acid.
- carboxyacetyl-[acyl-carrier protein] is used to produce 3-Oxodecanoyl-[acp], 3-Oxododecanoyl-[acp], 3-Oxohexanoyl-[acp], 3-Oxooctanoyl-[acp], 3-Oxotetradecanoyl-[acp], 3-oxopalmitoyl-[acyl-carrier protein], acetoacetyl-[acp], holo-[acyl-carrier protein].
- chorismic acid is used to produce L-glutamic acid, anthranilic acid, pyruvic acid.
- all-trans-retinol is used to produce all-trans-retinal [PMID 1889753, 2935875, 3013304, 9228021, 9677409, 10329026 and 2 more].
- guanosine 5'-monophosphate is used to produce 5'-xanthylic acid, 5-O-phosphono-alpha-D-ribofuranosyl diphosphate, ADP, ATP, GDP, L-glutamine, ammonia, guanine.
- CMP is used to produce (R)-4'-phosphopantothenic acid, 1,2-diacyl-sn-glycerol, 1-alkenyl-2-acylglycerol, ATP, CDP-choline, CDP-diacylglycerol, CDP-ethanolamine, CMP-2-aminoethylphosphonate, CTP, ITP, L-cysteine, UTP, cytidine, dATP, dCTP, dGTP, dTTP, dUTP, diglyceride, phosphatidylglycerol, sn-glycerol 3-phosphate.
- D-ribulose 5-phosphate is used to produce 2-hydroxy-3-oxobutyl phosphate, Ribose 5-phosphate, formic acid.
- D-aspartic acid is used to produce C05947, oxaloacetic acid.
- hypoxanthine is used to produce inosine [PMID 2104852, 3029074, 6771276].
- D-Mannose 6-phosphate is used to produce ATP, alpha-D-mannose, beta-D-fructofuranose 6-phosphate.
- D-glyceraldehyde is used to produce D-Fructose 1-phosphate.
- 3-hydroxy-L-kynurenine is used to produce 3-hydroxyanthranilic acid [PMID 9180257]; L-alanine, L-kynurenine.
- porphobilinogen is used to produce ammonia, preuroporphyrinogen [PMID 7354069, 12773194]; 5-aminolevulinic acid.
- 2-trans,6-trans-farnesyl diphosphate is used to produce 2-trans,6-trans,10-trans-geranylgeranyl diphosphate, squalene; presqualene diphosphate [PMID 10896663].
- Glyceride is used to produce 1,2-diacyl-sn-glycerol [PMID 15671038, 16106050].
- tetrahydropteroyltri-L-glutamic acid is used to produce 5-methyltetrahydropteroyltri-L-glutamic acid, L-homocysteine.
- 4-(2-aminophenyl)-2,4-dioxobutanoic acid is used to produce 2-oxoglutaric acid, L-kynurenine.
- 1-(alk-1-enyl)-2-acyl-sn-glycero-3-phosphoethanolamine is used to produce 1-(alk-1-enyl)-sn-glycero-3-phosphoethanolamine, 1-alkenyl-2-acylglycerol, CDP-ethanolamine, O-phosphoethanolamine, acyl-CoA, monocarboxylic acid anion.


Pathway: Metabolic pathways